Metabolic pathway for lycopene biosynthesis in B
Enhancing lycopene production in Bacillus subtilis by overcoming a critical enzymatic bottleneck. Esha Rehman, et al. Front Bioeng Biotechnol. 2025;13(NA). PMC12425915, F1

Metabolic pathway for lycopene biosynthesis in B. subtilis and corresponding engineering strategies. The native MEP pathway converts central metabolites derived from glucose and glycerol into the C5 precursors IPP and DMAPP. A heterologous pathway was then introduced to synthesize lycopene from these precursors. This study investigated two distinct routes for producing the key C20 intermediate, GGPP: (1) a route dependent on farnesyl diphosphate (FPP), utilizing the native FPP synthase (IspA) and the heterologous GGPP synthase (CrtE); and (2) a direct route bypassing FPP, which uses a multifunctional GGPP synthase (GGPPS) to convert C5/C10 precursors directly to GGPP. Key enzymes targeted for overexpression are encircled and highlighted. Abbreviations: (Enzymes) Dxs, 1-deoxy-D-xylulose-5-phosphate synthase; Dxr, 1-deoxy-D-xylulose-5-phosphate reductoisomerase; Idi, IPP isomerase; IspA, FPP synthase; CrtE, GGPP synthase; GGPPS, multifunctional GGPP synthase; CrtB, phytoene synthase; CrtI, phytoene desaturase. (Intermediates) G3P, glyceraldehyde-3-phosphate; DHAP, dihydroxyacetone phosphate; F6P, fructose-6-phosphate; DXP, 1-deoxy-D-xylulose 5-phosphate; MEP, 2-C-methyl-D-erythritol 4-phosphate; HMBPP, 1-hydroxy-2-methyl-2(E)-butenyl 4-pyrophosphate; IPP, isopentenyl diphosphate; DMAPP, dimethylallyl diphosphate; GPP, geranyl diphosphate; FPP, farnesyl diphosphate; GGPP, geranylgeranyl diphosphate
